Kim2021 - Development of a Genome-Scale Metabolic Model and Phenome Analysis of the Probiotic Escherichia coli Strain Nissle 1917 (BioModels BIOMD0000001062): Glutathione metabolism
Organism: Escherichia coli
16 reactions and 18 genes.
The model assigns no subsystems; reactions are grouped by the KEGG pathway of their KEGG reaction, so a group may be only a fragment of its pathway.

1. Isocitrate dehydrogenase (NADP) (ICDHyr), EC 1.1.1.42
   Isocitrate + NADP+ <=> 2-Oxoglutarate + CO2 + NADPH  (cytosol)
   Genes: icd

2. Phosphogluconate dehydrogenase (GND), EC 1.1.1.44, 1.1.1.351
   6-Phospho-D-gluconate + NADP+ => CO2 + NADPH + D-Ribulose 5-phosphate  (cytosol)
   Genes: gnd

3. Alanyl aminopeptidase (cys-gly) (AMPTASECG), EC 3.4.11.2, 3.4.13.18, 3.4.11.23, 3.4.11.1, 3.4.13.-
   Cys Gly + H2O => L-Cysteine + Glycine  (cytosol)
   Genes: pepN or pepA or pepB or pepD

4. Gamma-glutamylcysteine synthetase (GLUCYS), EC 6.3.2.2
   ATP + L-Cysteine + L-Glutamate => Gamma-L-Glutamyl-L-cysteine + ADP + H+ + Phosphate  (cytosol)
   Genes: gshA

5. Glutathione synthetase (GTHS), EC 6.3.2.3
   ATP + Gamma-L-Glutamyl-L-cysteine + Glycine => ADP + Reduced glutathione + H+ + Phosphate  (cytosol)
   Genes: gshB

6. Glutathione oxidoreductase (GTHOr), EC 1.8.1.7
   Oxidized glutathione + H+ + NADPH <=> 2 Reduced glutathione + NADP+  (cytosol)
   Genes: gor

7. Glutathionylspermidine synthetase (GSPMDS), EC 6.3.1.8, 6.3.1.9
   ATP + Reduced glutathione + Spermidine => ADP + Glutathionylspermidine + H+ + Phosphate  (cytosol)
   Genes: gss

8. Glutathionylspermidine amidase (GSPMDA), EC 3.5.1.-, 3.5.1.78
   Glutathionylspermidine + H2O => Reduced glutathione + Spermidine  (cytosol)
   Genes: gss

9. Glutathione peridoxase (GTHPi), EC 1.11.1.9
   2 Reduced glutathione + Hydrogen peroxide => Oxidized glutathione + 2 H2O  (cytosol)
   Genes: btuE

10. Glutathione peridoxase (GTHPi_copy1), EC 1.11.1.9
   2 Reduced glutathione + Hydrogen peroxide => Oxidized glutathione + 2 H2O  (cytosol)
   Genes: btuE

11. Glutathione peridoxase (GTHPi_copy2), EC 1.11.1.9
   2 Reduced glutathione + Hydrogen peroxide => Oxidized glutathione + 2 H2O  (cytosol)
   Genes: btuE

12. Ornithine Decarboxylase (ORNDC), EC 4.1.1.17
   H+ + Ornithine => CO2 + Putrescine  (cytosol)
   Genes: speC or speF

13. Spermidine synthase (SPMS), EC 2.5.1.16
   S-Adenosylmethioninamine + Putrescine => 5-Methylthioadenosine + Spermidine + H+  (cytosol)
   Genes: speE

14. Glutathione hydralase (periplasmic) (GTHRDHpp), EC 3.4.19.13
   Reduced glutathione + H2O => Cys Gly + L-Glutamate  (periplasm)
   Genes: ggt

15. Aminopropylcadaverine synthase (APCS), EC 2.5.1.16
   1,5-Diaminopentane + S-Adenosylmethioninamine => N-3-aminopropyl-1,5-diaminopentane + 5-Methylthioadenosine + H+  (cytosol)
   Genes: speE

16. 5-Oxoproline amidohydrolase (ATP-hydrolysing) (ir) (OPAH), EC 3.5.2.9
   5-Oxoproline + ATP + 2 H2O => ADP + L-Glutamate + H+ + Phosphate  (cytosol)
   Genes: ECOLIN_RS03805 and ECOLIN_RS03810 and ECOLIN_RS03815